Saad2017 - immune checkpoint and BCG in superficial bladder cancer (BioModels BIOMD0000000746, file Saad2017-no checkpoint.xml)

Organism: Homo sapiens
Publication: PMID 29312460
Annotated as: GO:0002418, EFO:0000292

The paper describes a model on the Dynamics of Immune Checkpoints, Immune System, and BCG in the Treatment of Superficial Bladder Cancer. Created by COPASI 4.25 (Build 207)
This model is described in the article: Dynamics of Immune Checkpoints, Immune System, and BCG in the Treatment of Superficial Bladder Cancer Farouk Tijjani Saad, Evren Hincal, and Bilgen Kaymakamzade Computational and Mathematical Methods in Medicine, vol. 2017, no. 3573082
Abstract:
This paper aims to study the dynamics of immune suppressors/checkpoints, immune system, and BCG in the treatment of superficial bladder cancer. Programmed cell death protein-1 (PD-1), cytotoxic T-lymphocyte-associated antigen 4 (CTLA4), and transforming growth factor-beta (TGF-b) are some of the examples of immune suppressors/checkpoints. They are responsible for deactivating the immune system and enhancing immunological tolerance. Moreover, they categorically downregulate and suppress the immune system by preventing and blocking the activation of T-cells, which in turn decreases autoimmunity and enhances self- tolerance. In cancer immunotherapy, the immune checkpoints/suppressors prevent and block the immune cells from attacking, spreading, and killing the cancer cells, which leads to cancer growth and development. We formulate a mathematical model that studies three possible dynamics of the treatment and establish the effects of the immune checkpoints on the immune system and the treatment at large. Although the effect cannot be seen explicitly in the analysis of the model, we show it by numerical simulations.

Compartments: bladder cancer tme (size 1) NCIT:C2901, NCIT:C94498

Species
- C: initial 100000; CL:0001064; BTO:0000362. cancer cell
- E: initial 1; NCIT:C28241. effector cell
- B: initial 0; NCIT:C85546. BCG

Reactions
1. cancer growth: (nothing) => C
   rate = bladder_cancer_tme * cancer_growth_0(r, C)
   GO:0008283
2. cancer killing: C => (nothing)
   modifier: E (raises the rate)
   rate = bladder_cancer_tme * cancer_killing_0(alpha1, E, C)
   GO:0001909, GO:0008219
3. effector activation by cancer: (nothing) => E
   modifier: C (raises the rate)
   rate = bladder_cancer_tme * effector_activation(a1, E, C)
   GO:0008283, GO:0070661
4. effector activation by BCG: (nothing) => E
   modifier: B (raises the rate)
   rate = bladder_cancer_tme * effector_activation(a2, E, B)
   GO:0008283, GO:0070661
5. effector depletion by cancer: E => (nothing)
   modifier: C (raises the rate)
   rate = bladder_cancer_tme * effector_depletion_by_cancer_0(alpha2, E, C)
   GO:0008219
6. effector death: E => (nothing)
   rate = bladder_cancer_tme * u1 * E
   GO:0008219
7. BCG source (therapy): (nothing) => B
   rate = bladder_cancer_tme * Constant_flux__irreversible(b)
   GO:0008283
8. BCG death: B => (nothing)
   rate = bladder_cancer_tme * u2 * B
   GO:0008219
9. BCG killing by effector: B => (nothing)
   modifier: E (raises the rate)
   rate = bladder_cancer_tme * BCG_degradation(alpha3, E, B)
   GO:0001909, GO:0008219

Functions
- BCG_degradation(alpha3, E, B) = alpha3 * E * B
- effector_depletion_by_cancer_0(alpha2, E, C) = alpha2 * E * C
- cancer_growth_0(r, C) = r * C
- effector_activation(a, E, activator) = a * E * activator
- Constant_flux__irreversible(v) = v
- cancer_killing_0(alpha1, E, C) = alpha1 * E * C

Parameters
r = 0.0033 1/d; alpha1 = 1.1e-07 1/d; a1 = 0.25 1/d; a2 = 0.052 1/d; alpha2 = 3.45e-10 1/d; u1 = 0.041 1/d; u2 = 0.1 1/d; b = 650000 1/d; alpha3 = 1.25e-07 1/d